Organism: Homo sapiens

Regulation collected from pathway and interaction resources:
FGFR3 (Fibroblast growth factor receptor 3) acts on [this gene product] [HPRD, PhosphoPoint, SPIKE; PMID 16169070]
Signalling regulators without a cited paper, each activates [this gene product]: HERPUD2, TNFSF11 [Wang]
Signalling regulators without a cited paper, each inhibits [this gene product]: IFNG [Wang]
MITF (Microphthalmia-associated transcription factor) induces transcription of [this gene product] [ARACNe-GTEx, ExTRI, TFactS, TRRUST, DoRothEA confidence A; PMID 11331755, 14993931, 17105730, 19067971, 19288495, 21602817]
NFATC1 (Nuclear factor of activated T-cells, cytoplasmic 1) induces transcription of [this gene product] [ExTRI, GEREDB, KEGG; PMID 15304486, 16680826, 19563866, 19576893, 20831919]
FOSB+JUN complex induces transcription of [this gene product] [ExTRI, GEREDB, NTNU.Curated; PMID 14993931, 17897792]
FOSB+JUNB complex induces transcription of [this gene product] [ExTRI, GEREDB, NTNU.Curated; PMID 14993931, 17897792]
FOSB+JUND complex induces transcription of [this gene product] [ExTRI, GEREDB, NTNU.Curated; PMID 14993931, 17897792]
FOSL1+JUN complex induces transcription of [this gene product] [ExTRI, GEREDB, NTNU.Curated; PMID 14993931, 17897792]
FOSL1+JUNB complex induces transcription of [this gene product] [ExTRI, GEREDB, NTNU.Curated; PMID 14993931, 17897792]
FOSL1+JUND complex induces transcription of [this gene product] [ExTRI, GEREDB, NTNU.Curated; PMID 14993931, 17897792]
FOSL2+JUN complex induces transcription of [this gene product] [ExTRI, GEREDB, NTNU.Curated; PMID 14993931, 17897792]
FOSL2+JUNB complex induces transcription of [this gene product] [ExTRI, GEREDB, NTNU.Curated; PMID 14993931, 17897792]
FOSL2+JUND complex induces transcription of [this gene product] [ExTRI, GEREDB, NTNU.Curated; PMID 14993931, 17897792]
FOS+JUN complex induces transcription of [this gene product] [ExTRI, GEREDB, NTNU.Curated; PMID 14993931, 17897792]
FOS+JUNB complex induces transcription of [this gene product] [ExTRI, GEREDB, NTNU.Curated; PMID 14993931, 17897792]
FOS+JUND complex induces transcription of [this gene product] [ExTRI, GEREDB, NTNU.Curated; PMID 14993931, 17897792]
JUN complex induces transcription of [this gene product] [ExTRI, GEREDB, NTNU.Curated; PMID 14993931, 17897792]
JUNB complex induces transcription of [this gene product] [ExTRI, GEREDB, NTNU.Curated; PMID 14993931, 17897792]
JUNB+JUND complex induces transcription of [this gene product] [ExTRI, GEREDB, NTNU.Curated; PMID 14993931, 17897792]
JUND complex induces transcription of [this gene product] [ExTRI, GEREDB, NTNU.Curated; PMID 14993931, 17897792]
JUN+JUNB complex induces transcription of [this gene product] [ExTRI, GEREDB, NTNU.Curated; PMID 14993931, 17897792]
JUN+JUND complex induces transcription of [this gene product] [ExTRI, GEREDB, NTNU.Curated; PMID 14993931, 17897792]
SPI1 (Transcription factor PU.1) induces transcription of [this gene product] [ExTRI, GOA, RegNetwork, TRED, TRRUST, DoRothEA confidence A; PMID 15304486, 19288495]
AR (Androgen receptor) regulates transcription of [this gene product] [HTRIdb; PMID 20610535]
CEBPA (CCAAT/enhancer-binding protein alpha) induces transcription of [this gene product] [ExTRI, NTNU.Curated, PAZAR, DoRothEA confidence D; PMID 23580622]
FOS (Protein c-Fos) induces transcription of [this gene product] [ExTRI, GEREDB, KEGG; PMID 17897792]
ID1 (DNA-binding protein inhibitor ID-1) represses transcription of [this gene product] [ExTRI, NTNU.Curated; PMID 19956687]
IKZF4 (Zinc finger protein Eos) induces transcription of [this gene product] [ExTRI, NTNU.Curated; PMID 17403896]
JUN (Transcription factor Jun) induces transcription of [this gene product] [ExTRI, NTNU.Curated; PMID 14993931]
RUNX1 (Runt-related transcription factor 1) induces transcription of [this gene product] [ExTRI, NTNU.Curated; PMID 21723253]
TFE3 (Transcription factor E3) induces transcription of [this gene product] [ExTRI, NTNU.Curated; PMID 11331755]
Binding partners, no direction known: CREB1 [KEGG]; SERPINB3 [HPRD, SPIKE; PMID 9548757, 16189514]

Intercellular roles and location: ecm regulator, extracellular, intracellular, plasma membrane, receptor, secreted, secreted enzyme, secreted peptidase

Target: CTSK
Identifier: P43235
Protein name: Cathepsin K